TNFRSF9
Organism: Homo sapiens
Protein name: Tumor necrosis factor receptor superfamily member 9

Ligands in cell-cell communication lists:
TNFSF9 (Tumor necrosis factor ligand superfamily member 9): listed by CellChatDB (via LIANA), CellChatDB v2, CellPhoneDB (via LIANA), CellPhoneDB v5, CellTalkDB, Cellinker (via LIANA), ConnectomeDB2025, Guide to Pharmacology (via LIANA), HPMR (via LIANA), ICELLNET (via LIANA), ICELLNET v2, LIANA consensus, LRdb, NicheNet v1, NicheNet v2, OmniPath ligrecextra, Pavlicev 2017, Qiao 2014, Ramilowski 2015, connectomeDB2020, iTALK; CD137 signalling; secreted signaling; KEGG: hsa04060; Signaling by Tumor necrosis factor; ligand-receptor; Checkpoint: TNF; plasma membrane ligand; literature supported; stimulation; checkpoint; PMID 11239407, 13130507, 8088337, 9045669, 16596186, 29720398, 33961781, 30355497, 29720399
Tumor necrosis factor (ligand) superfamily, member 9 (TNFSF9  / 4-1BBL): listed by Kirouac 2010